Schematic diagram outlines the proposed pathway of mechanotransduction linking B1-integrin to fibronectin expression in HK-2 cells
Cyclic stretch-induced TGF-β1 and fibronectin expression is mediated by β1-integrin through c-Src- and STAT3-dependent pathways in renal epithelial cells. Mona T. Hamzeh, et al. Am J Physiol Renal Physiol. 2015 Mar 1;308(5):F425-F436. PMC4422350, Fig. 10

Schematic diagram outlines the proposed pathway of mechanotransduction linking β1-integrin to fibronectin expression in HK-2 cells. Cyclic stretch increases β1-integrin expression, which leads to the phosphorylation and activation c-Src. This results in the increased tyrosine phosphorylation of STAT3, which promotes TGF-β1 production. TGF-β1 increases fibronectin synthesis.

Possible Homo sapiens genes, matched automatically to the figure's text: SRC, TGFB1, STAT3
